ABLIM1: innate immunity interactions
Curated in InnateDB. Organism: Homo sapiens.

APP interacts with ABLIM1 (physical association). protein array, PMID 21832049
LDOC1 interacts with ABLIM1 (physical association). pull down, T cell, embryonic kidney cell line, PMID 16189514; affinity chromatography technology, PMID 16189514
SUZ12 interacts with ABLIM1 (physical association). anti bait coimmunoprecipitation, epithelial cell, prostate gland, PMID 24457600; affinity chromatography technology, PMID 24457600